Caption: Proposed biosynthetic pathway of Et-743 (1).
Paper: Ecteinascidins. A Review of the Chemistry, Biology and Clinical Utility of Potent Tetrahydroisoquinoline Antitumor Antibiotics. V. H. Le, et al. Nat Prod Rep. ;32(2):328-347. PMC4806878, S1
Pathway figure: Proposed biosynthetic pathway of Et-743 (1)
